Regulon: PyrR regulon
Organism: Lactobacillus casei ATCC 334
Source: RegPrecise 3
Regulator type: RNA regulatory element
Size: 9 genes in 1 operons
Method: comparative genomics reconstruction; positions are relative to the first gene's start codon
Biological process: Pyrimidine metabolism
Effector: PyrR
Regulator family: RF00515
Regulog: PyrR - Lactobacillaceae

Regulated operons:
Operon pyrR-pyrP-pyrB-pyrC-carA-carB-pyrD-pyrF-pyrE
  Element: AAGCACCTTTAACTA... at -325 (score 56.8)
  pyrR (LSEI_1457): Uracil phosphoribosyltransferase (EC 2.4.2.9) / Pyrimidine operon regulatory protein PyrR
  pyrP (LSEI_1456): Xanthine/uracil permease
  pyrB (LSEI_1455): Aspartate carbamoyltransferase (EC 2.1.3.2)
  pyrC (LSEI_1454): Dihydroorotase (EC 3.5.2.3)
  carA (LSEI_1453): Carbamoyl-phosphate synthase small chain (EC 6.3.5.5)
  carB (LSEI_1452): Carbamoyl-phosphate synthase large chain (EC 6.3.5.5)
  pyrD (LSEI_1451): Dihydroorotate dehydrogenase, catalytic subunit (EC 1.3.3.1)
  pyrF (LSEI_1450): Orotidine 5'-phosphate decarboxylase (EC 4.1.1.23)
  pyrE (LSEI_1449): Orotate phosphoribosyltransferase (EC 2.4.2.10)
